Automatic matches of the figure's words to Homo sapiens gene names (unchecked): NLRP3, AIM2, TLR9, CGAS, IRF3
Automatic matches of the figure's words to Mus musculus gene names (unchecked): Nlrp3, Aim2, Tlr9, Cgas, Irf3

Caption: Schematic depicting the relationship between dysfunctional mitochondria and inflammation. In DKD, there are serious mitochondrial dysfunction and mtDNA leakage, which could directly activate NLRP3 inflammasome and AIM2 inflammasome. Additionally, mtDNA could be sensed by cGAS to catalyze ATP and GTP into the second messenger cyclic GMP-AMP (cGAMP). And then cGAMP binds to STING and translocation of the Golgi apparatus to initiate IRF3 and canonical NF-κB signaling pathway. Furthermore, mtDNA activates TLR9/NF-κB signaling pathway by binding to TLR9, which results in the production of inflammatory cytokines.
Paper: A Glimpse of Inflammation and Anti-Inflammation Therapy in Diabetic Kidney Disease. Chongbin Liu, et al. Front Physiol. 2022;13:909569. PMC9298824, F1
Pathway figure: Glimpse of Inflammation and Anti-Inflammation Therapy in Diabetic Kidney Disease
